Relations of Homo sapiens FAM230C in Comparative Toxicogenomics Database, through Pathway Commons

FAM230C is affected by aristolochic acid A [PMID 33212167]; butanal [PMID 26079696]; doxorubicin [PMID 30031762]; propofol [PMID 35238236]; rifampicin [PMID 24552687].